Pathway: CMP-3-deoxy-D-manno-octulosonate biosynthesis
Organism: Marinobacter nauticus (strain ATCC 700491 / DSM 11845 / VT8) (Marinobacter aquaeolei)

Class: Nucleotide-sugar biosynthesis

Sub-pathway: CMP-3-deoxy-D-manno-octulosonate from 3-deoxy-D-manno-octulosonate and CTP
Step 1 of 1: 3-deoxy-manno-octulosonate cytidylyltransferase, gene kdsB (Maqu_1738), UniProt A1U1F3, EC 2.7.7.38
  3-deoxy-alpha-D-manno-oct-2-ulosonate + CTP = CMP-3-deoxy-beta-D-manno-octulosonate + diphosphate [RHEA:23448]
  Location: Cytoplasm
  Function: Activates KDO (a required 8-carbon sugar) for incorporation into bacterial lipopolysaccharide in Gram-negative bacteria.
  Evidence for the pathway: by sequence model
